Reaction: Acetoacetyl-CoA + 3-Methylvinylacetate <-> Acetoacetate + 3-Methyl-vinylacetyl-CoA (SABIO-RK)

Clostridium sp.: butyrate---acetoacetate CoA-transferase (EC 2.8.3.9). Source: Butyryl-CoA:Acetoacetate CoA-transferase from a Lysine-fermenting Clostridium (PMID 624727).
  Acetoacetyl-CoA + 3-Methylvinylacetate => Acetoacetate + 3-Methyl-vinylacetyl-CoA; cofactor Mg2+; rate law Ping Pong; pH 8.1, 25 °C; concentration(3-Methylvinylacetate) 0 to 0.01 M, Km(3-Methylvinylacetate) 0.042 M, concentration(Acetoacetyl-CoA) 5e-05 M, concentration(unknown compound) 1.2e-05 to 0.00024 mg/ml, concentration(Mg2+) 0.02 M